# C5x-C8x:O5x-*:C2x+C2x-C8x+C8x; C5x-C8y:*-*:C2y+C2y+O5x-C8y+C8y+O1a
KEGG reaction class RC02670 (atom-type changes at the reaction centre, the different atoms and the matched atoms)

Substrate-product pairs
  2-Polyprenyl-6-methoxyphenol / 2-Polyprenyl-6-methoxy-1,4-benzoquinone
  2-Octaprenyl-6-methoxyphenol / 2-Octaprenyl-6-methoxy-1,4-benzoquinone

Reactions
  2-Polyprenyl-6-methoxyphenol + Oxygen <=> 2-Polyprenyl-6-methoxy-1,4-benzoquinone + H2O (R08773)
  2-Octaprenyl-6-methoxyphenol + Oxygen + NADPH <=> 2-Octaprenyl-6-methoxy-1,4-benzoquinone + NADP+ + H2O (R04989)
